Signals for the lysosome: a control center for cellular clearance and energy metabolism
Signals for the lysosome: a control center for cellular clearance and energy metabolism. Carmine Settembre, et al. Nat Rev Mol Cell Biol. ;14(5):283-296. PMC4387238, F2

This model illustrates how transcription factor EB (TFEB) is induced by starvation and mediates the starvation response by regulating lipid catabolism. In the presence of adequate nutrition TFEB interacts with the lysosome nutrient sensing (LYNUS) machinery, which senses lysosomal nutrient levels via the vATPase complex, and is phosphorylated by mTORC1 on the lysosomal surface (1). This keeps TFEB inactive by cytosolic sequestration. During starvation mTORC1 is released from the LYNUS machinery and becomes inactive. Thus, TFEB can no longer be phosphorylated by mTORC1 and it translocates to the nucleus where it induces its own transcription (2). Therefore, starvation regulates TFEB activity through a dual mechanism that involves a post-translational modification (that is, phosphorylation) and a transcriptional autoregulatory loop. Once in the nucleus, TFEB regulates the expression of genes involved in the lysosomal–autophagy pathway (3). and of PGC1α–PPARα target genes (4). In this way TFEB controls the starvation response by activating both macrolipophagy (5) and fatty-acid oxidation (6).The insert shows the main components of the LYNUS machinery. The mTORC1 complex, which includes regulatory proteins associated with mTOR, such as RAPTOR, LST8, and DEPTOR, physically interacts with the RAG GTPases on the lysosomal surface and it is activated by them. A complex known as the Ragulator mediates the activation and docking of RAGS to the lysosomal membrane, and the small GTPase RHEB is also involved in the growth factor-mediated activation of mTORC1, . The vATPase complex is involved in amino acid sensing and it mediates amino acid-sensitive interactions between Rags and Ragulator, which is the initial step in lysosomal signaling. The ATP-sensitive Na+ channel lysoNaATP, which is comprised of the subunits TPC1 and TPC2, is located on the lysosomal membrane and it has recently been shown to interact with mTORC1 and participates in nutrient sensing The nature of interaction between lysoNaATP and mTORC1 is unknown but seems to be independent form other components of the LYNUS machinery and the transcription factor EB (TFEB) and its interacting proteins (see text).

Text mining of the figure suggests these Homo sapiens genes: TFEB, FES, MLST8, DEPTOR, RHEB, PPARA
Text mining of the figure suggests these Mus musculus genes: Tfeb, Fes, Mtor, Mlst8, Deptor, Rheb, Ppara
